Stxbp1 (MGI:MGI:107363)
Organism: Mus musculus
Type: Gene Ontology causal activity model

Annotated activities:
- Stxbp1 acts causally upstream of or within exocytosis (occurs in adrenal gland; occurs in adrenal medulla chromaffin cell) [mutant phenotype: PMID 11545717]
- Stxbp1 acts causally upstream of or within synaptic vesicle maturation (occurs in CNS neuron (sensu Vertebrata); occurs in allocortex marginal layer) [mutant phenotype: PMID 15145078]
- Stxbp1 acts causally upstream of or within negative regulation of neuron apoptotic process (occurs in hippocampus) [mutant phenotype: PMID 15255974]
- Stxbp1 acts causally upstream of or within neurotransmitter secretion (occurs in neuron) [mutant phenotype: PMID 15255974]
- Stxbp1 acts causally upstream of or within negative regulation of synaptic transmission, GABAergic [direct assay: PMID 17167098]
- Stxbp1 acts causally upstream of or within neuromuscular synaptic transmission [mutant phenotype: PMID 17110441]
- Stxbp1 acts causally upstream of or within protein stabilization [sequence orthology: GO_REF:0000008]
- Stxbp1 acts causally upstream of or within positive regulation of calcium ion-dependent exocytosis [direct assay: PMID 15123626]
- Stxbp1 acts causally upstream of or within long-term synaptic depression [mutant phenotype: PMID 17110441]
- Stxbp1 acts causally upstream of or within cellular response to type II interferon [direct assay: PMID 19144319]
- Stxbp1 acts causally upstream of or within axon target recognition (occurs in future neurohypophysis; occurs in CNS neuron (sensu Vertebrata)) [mutant phenotype: PMID 15182301]
- Stxbp1 has protein binding; input Stx3 [physical interaction: PMID 7598732]
- Stxbp1 has protein binding; input Syde1 [physical interaction: PMID 23791195]
- Stxbp1 has protein binding; input Sytl4 [physical interaction: PMID 12590134]
- Stxbp1 has syntaxin-1 binding [sequence orthology: PMID 7553862]
- Stxbp1 has syntaxin-1 binding; input Stx1a [physical interaction: PMID 7890599]
- Stxbp1 has vesicle docking activity; causally upstream of or within dense core granule exocytosis (occurs in adrenal medulla chromaffin cell) [mutant phenotype: PMID 11545717]
Other statements:
- Stxbp1 (located in mitochondrion (part of brain)) [high throughput direct assay: PMID 14651853]
- Stxbp1 (located in mitochondrion (part of heart)) [high throughput direct assay: PMID 14651853]
- Stxbp1 (located in mitochondrion (part of liver)) [high throughput direct assay: PMID 14651853]
- Stxbp1 (located in mitochondrion (part of metanephros)) [high throughput direct assay: PMID 14651853]
- Stxbp1 (located in phagocytic vesicle) [direct assay: PMID 19144319]